Pathway: FAD biosynthesis
Organism: Pyrococcus furiosus (strain ATCC 43587 / DSM 3638 / JCM 8422 / Vc1)

Class: Cofactor biosynthesis

Sub-pathway: FAD from FMN
Step 1 of 1: FAD synthase, gene ribL (PF1116), UniProt Q8U1T9, EC 2.7.7.2
  FMN + ATP + H(+) = FAD + diphosphate [RHEA:17237]
  Cofactors: a divalent metal cation
  Function: Catalyzes the transfer of the AMP portion of ATP to flavin mononucleotide (FMN) to produce flavin adenine dinucleotide (FAD) coenzyme.
  Evidence for the pathway: by sequence model
